MNXR190642: D-alanyl-D-alanine (DalaDala) transport via ABC system (periplasm)

Reaction: D-alanyl-D-alanine [side 1] + H(+) [side 1] + ADP [side 1] + phosphate [side 1] = D-alanyl-D-alanine [side 2] + ATP [side 1] + H2O [side 1]
Mass and charge balanced. Transport between compartments.
Compounds:
- D-alanyl-D-alanine (MNXM1364010; chebi:57822), C6H12N2O3, charge 0, SMILES C[C@@H]([NH3+])C(=O)N[C@H](C)C(=O)[O-]
- H(+) (MNXM1; mnx:PROTON), H, charge 1, SMILES [H+]
- ADP (MNXM40333; chebi:456216), C10H12N5O10P2, charge -3, SMILES NC1=NC=NC2=C1N=CN2[C@@H]1O[C@H](COP(=O)([O-])OP(=O)([O-])[O-])[C@@H](O)[C@H]1O
- phosphate (MNXM9; chebi:43474), HO4P, charge -2, SMILES [H]OP(=O)([O-])[O-]
- ATP (MNXM3; chebi:30616), C10H12N5O13P3, charge -4, SMILES NC1=NC=NC2=C1N=CN2[C@@H]1O[C@H](COP(=O)([O-])OP(=O)([O-])OP(=O)([O-])[O-])[C@@H](O)[C@H]1O
- H2O (WATER; mnx:WATER), H2O, charge 0, SMILES [H]O[H]
EC numbers: 3.6.3.23 (Transferred entry: 7.4.2.6)

The same reaction in each source database:
- BiGG ALAALAabcpp (D-alanyl-D-alanine (DalaDala) transport via ABC system (periplasm)): ADP C10H12N5O10P2 [cytosol] + D-Alanyl-D-alanine [cytosol] + H+ [cytosol] + Phosphate [cytosol] = ATP C10H12N5O13P3 [cytosol] + H2O H2O [cytosol] + D-Alanyl-D-alanine [periplasm]
- ModelSEED rxn08098 (D-alanyl-D-alanine (DalaDala) transport via ABC system (periplasm); ALAALAabcpp; ATP phosphohydrolase (oligopeptide-importing); D-alanyl-D-alanine (DalaDala) transport via ABC system; oligopeptide permease; oligopeptide-transporting ATPase): H2O [inside] + ATP [inside] + Ala-Ala [outside] = ADP [inside] + Phosphate [inside] + H+ [inside] + Ala-Ala [inside]
- ModelSEED rxn18658 (oligopeptide-transporting ATPase; 3.6.3.23-RXN.ce.metaexp.D-ALA-D-ALA_D-ALA-D-ALA; ATP phosphohydrolase (oligopeptide-importing); D-alanyl-D-alanine (DalaDala) transport via ABC system; oligopeptide permease): H2O [inside] + ATP [inside] + Ala-Ala [outside] = ADP [inside] + Phosphate [inside] + H+ [inside] + Ala-Ala [inside]
